Glycogen biosynthesis in Chlorobium phaeovibrioides (strain DSM 265 / 1930) (Prosthecochloris vibrioformis (strain DSM 265))

Class: Glycan biosynthesis

Member: Glycogen synthase, gene glgA (Cvib_0286), UniProt A4SCU9, EC 2.4.1.21
  [(1->4)-alpha-D-glucosyl](n) + ADP-alpha-D-glucose = [(1->4)-alpha-D-glucosyl](n+1) + ADP + H(+) [RHEA:18189]
  Function: Synthesizes alpha-1,4-glucan chains using ADP-glucose.
  Evidence for the pathway: by sequence model
